Relations of Homo sapiens STK10 in HumanCyc, through Pathway Commons
The pairs below are inferred automatically from reactions and complexes. Any citations are for those, not for the pair itself.

STK10 catalyses a step that follows the step catalysed by OGA [PMID 11788610].